MNXR203880: reaction in the MetaNetX namespace

Reaction: UDP (MNXM1102128) + 1-hydroxy S-ibuprofen-glucuronide (MNXM1560251) + H(+) (MNXM1) = UDP-alpha-D-glucuronate (MNXM1104890) + 1-Hydroxyibuprofen (MNXM1369811)
Mass and charge balanced.

The same reaction in each source database:
- VMH 1HIBUP_SGLUhep: UDP-D-glucuronate + 1-hydroxy S-ibuprofen => UDP + 1-hydroxy S-ibuprofen-glucuronide
